# FruR2 regulon

Organism: Ralstonia solanacearum GMI1000
Source: RegPrecise 3
Regulator type: Transcription factor
Regulation mode: repressor
Size: 4 genes in 2 operons
Method: comparative genomics reconstruction; positions are relative to the first gene's start codon

Regulated operons:
- fruR2. Sites: GATTGAAATCGATTACATTG at -163 (score 6.2); CTTTGGAAACGATTTCAGCG at -20 (score 5.4). Genes: fruR2 (RSc2860): Transcriptional regulator for fructose utilization, LacI family.
- fruB-fruK-fruA. Sites: CGCTGAAATCGTTTCCAAAG at -226 (score 5.4); CAATGTAATCGATTTCAATC at -83 (score 6.2). Genes: fruB (RSc2861): PTS system, fructose-specific IIA component (EC 2.7.1.69) / Phosphotransferase system, phosphocarrier protein HPr / Phosphoenolpyruvate-protein phosphotransferase of PTS system (EC 2.7.3.9); fruK (RSc2862): 1-phosphofructokinase (EC 2.7.1.56); fruA (RSc2863): PTS system, fructose-specific IIB component (EC 2.7.1.69) / PTS system, fructose-specific IIC component (EC 2.7.1.69).

Biological process: Fructose utilization
Effector: Fructose-1-phosphate
Regulator family: LacI
Regulator locus tag: RSc2860
Regulog: FruR2 - Ralstonia
